Organism: Homo sapiens
Source: miRTarBase
Content: experimentally tested microRNA to target interactions; genes are those of the organism named

Weak evidence from HITS-CLIP, PMID 19536157 (22):
BACH2, CDCA4, CIAO1, DMWD, FAM163A, FAM216A, FSCN1, IDH2, IL20RB, INF2, ITPA, LCE1A, NOA1, NSG1, RGS12, SAMD4A, SLC25A22, TMEM184A, TSPAN11, VPS18, XRCC5, ZNF486

Weak evidence from HITS-CLIP, PMID 23313552 (9):
- ABHD14A-ACY1 (ABHD14A-ACY1 readthrough)
- ACY1 (aminoacylase 1)
- APOL1 (apolipoprotein L1)
- FKBP15 (FKBP prolyl isomerase family member 15)
- GNE (glucosamine (UDP-N-acetyl)-2-epimerase/N-acetylmannosamine kinase)
- IL6R (interleukin 6 receptor)
- NKD1 (NKD inhibitor of Wnt signaling pathway 1)
- PTCHD3 (patched domain containing 3 (gene/pseudogene))
- SETD1A (SET domain containing 1A, histone lysine methyltransferase)

Weak evidence from HITS-CLIP, PMID 23824327 (83):
- ACSL6 (acyl-CoA synthetase long chain family member 6)
- ADM2 (adrenomedullin 2)
- AIPL1 (AIP like 1 HSP90 co-chaperone)
- ALDOA (aldolase, fructose-bisphosphate A)
- APCDD1 (APC down-regulated 1)
- AQR (aquarius intron-binding spliceosomal factor)
- ARHGEF39 (Rho guanine nucleotide exchange factor 39)
- BHLHE40 (basic helix-loop-helix family member e40)
- BHMT2 (betaine--homocysteine S-methyltransferase 2)
- CAV2 (caveolin 2)
- CCBE1 (collagen and calcium binding EGF domains 1)
- CD226 (CD226 molecule)
- CENPBD1P (CENPB DNA-binding domain containing 1, pseudogene)
- CEP76 (centrosomal protein 76)
- CERS4 (ceramide synthase 4)
- CPM (carboxypeptidase M)
- CYCS (cytochrome c, somatic)
- DCAF10 (DDB1 and CUL4 associated factor 10)
- DNAJB13 (DnaJ heat shock protein family (Hsp40) member B13)
- DTWD2 (DTW motif tRNA-uridine aminocarboxypropyltransferase 2)
- FAABTP (fatty acid amide binding transmembrane protein)
- FGFR1OP2 (FGFR1 oncogene partner 2)
- FOXK1 (forkhead box K1)
- GALM (galactose mutarotase)
- GATA6 (GATA binding protein 6)
- H2BC11 (H2B clustered histone 11)
- HSD17B12 (hydroxysteroid 17-beta dehydrogenase 12)
- IP6K1 (inositol hexakisphosphate kinase 1)
- KDELR1 (KDEL endoplasmic reticulum protein retention receptor 1)
- KIAA1958 (KIAA1958)
- KLF8 (KLF transcription factor 8)
- LIAS (lipoic acid synthetase)
- LIPC (lipase C, hepatic type)
- LYSET (lysosomal enzyme trafficking factor)
- MCTS1 (MCTS1 re-initiation and release factor)
- MFAP5 (microfibril associated protein 5)
- MICA (MHC class I polypeptide-related sequence A)
- MSANTD4 (Myb/SANT DNA binding domain containing 4 with coiled-coils)
- MTA3 (metastasis associated 1 family member 3)
- MYO1F (myosin IF)
- MYPN (myopalladin)
- NYAP2 (neuronal tyrosine-phosphorylated phosphoinositide-3-kinase adaptor 2)
- OLFML2A (olfactomedin like 2A)
- PHLDA3 (pleckstrin homology like domain family A member 3)
- PLA2G12A (phospholipase A2 group XIIA)
- PLEKHM3 (pleckstrin homology domain containing M3)
- PNPT1 (polyribonucleotide nucleotidyltransferase 1)
- POFUT1 (protein O-fucosyltransferase 1)
- POFUT4 (protein O-fucosyltransferase 4)
- POU5F1B (POU class 5 homeobox 1B)
- PRKAR2A (protein kinase cAMP-dependent type II regulatory subunit alpha)
- PRPF4 (pre-mRNA splicing tri-snRNP complex factor PRPF4)
- PTDSS2 (phosphatidylserine synthase 2)
- PXMP4 (peroxisomal membrane protein 4)
- RAB27A (RAB27A, member RAS oncogene family)
- RACGAP1 (Rac GTPase activating protein 1)
- RAD51 (RAD51 recombinase)
- RND2 (Rho family GTPase 2)
- RNF14 (ring finger protein 14)
- RPL34 (ribosomal protein L34)
- RRP36 (ribosomal RNA processing 36)
- RSL1D1 (ribosomal L1 domain containing 1)
- RTTN (rotatin)
- SCAMP1 (secretory carrier membrane protein 1)
- SIRAL2 (SIR2 antiphage like 2)
- SLC25A51 (solute carrier family 25 member 51)
- SLC35D4 (solute carrier family 35 member D4)
- SYAP1 (synapse associated protein 1)
- SYNJ2BP (synaptojanin 2 binding protein)
- TMEM78 (transmembrane protein 78)
- TMIGD2 (transmembrane and immunoglobulin domain containing 2)
- TNFRSF13C (TNF receptor superfamily member 13C)
- TTLL12 (tubulin tyrosine ligase like 12)
- TTR (transthyretin)
- TTYH3 (tweety family member 3)
- UBXN7 (UBX domain protein 7)
- ZDHHC5 (zDHHC palmitoyltransferase 5)
- ZNF329 (zinc finger protein 329)
- ZNF485 (zinc finger protein 485)
- ZNF487 (zinc finger protein 487)
- ZNF557 (zinc finger protein 557)
- ZNF844 (zinc finger protein 844)
- ZNF860 (zinc finger protein 860)

Weak evidence from HITS-CLIP, PMID 24906430 (3):
- BTN3A2 (butyrophilin subfamily 3 member A2)
- CYP7B1 (cytochrome P450 family 7 subfamily B member 1)
- PTCHD1 (patched domain containing 1)

Weak evidence from HITS-CLIP, PMID 27418678 (4):
- EHD2 (EH domain containing 2)
- LONP2 (lon peptidase 2, peroxisomal)
- MNT (MAX network transcriptional repressor)
- RAB3IP (RAB3A interacting protein)

Weak evidence from PAR-CLIP, PMID 20371350 (5):
- BTN2A2 (butyrophilin subfamily 2 member A2)
- EFEMP2 (EGF-like fibulin extracellular matrix protein 2)
- MLLT10 (MLLT10 histone lysine methyltransferase DOT1L cofactor)
- PHF21B (PHD finger protein 21B)
- ZBTB25 (zinc finger and BTB domain containing 25)

Weak evidence from PAR-CLIP, PMID 21572407 (6):
CRK, SPATA18, FRAT2, SLC25A45, BCAS4, CEP89

Weak evidence from PAR-CLIP, PMID 22012620 (8):
TMEM184B ILDR1 ZNF620 KCNJ12 MARCHF4 C18orf32 PRR11 TAB1

Weak evidence from PAR-CLIP, PMID 22291592 (2):
TPT1, SLC39A2

Weak evidence from PAR-CLIP, PMID 23446348 (2):
- KMT2D (lysine methyltransferase 2D)
- PYCARD (PYD and CARD domain containing)

Weak evidence from PAR-CLIP, PMID 23592263 (36):
ZNF134, MYL9, NDRG3, PABPN1, BZW1, TNFSF14, CES2, BCL2L2-PABPN1, FN3KRP, WDR81, APEX1, HDGF, NACC1, IGFBP4, PTPN14, TAF1D, ZBTB7A, TJP3, LGSN, TTF2, BBC3, ZNF500, ACVR1B, VPS37C, TIGD5,
ATP6V0B, PACS2, HEYL, GPHA2, MIDEAS, GJB1, C1D, DCAF7, DPM2, MSN, C8orf58

Weak evidence from PAR-CLIP, PMID 23708386 (1):
SSTR3

Weak evidence from PAR-CLIP, PMID 24398324 (4):
ABCF2 PCSK9 GIGYF1 PISD

Weak evidence from PAR-CLIP, PMID 26701625 (15):
NAB2, KPNA6, FBXO44, ALKBH5, SETD1B, IFNLR1, ATXN7L3, CBX6, EIF4G1, FIBCD1, MEF2D, CELF1, UQCC3, LRRC59, PTGES2

Weak evidence from PAR-CLIP, PMID 27292025 (29):
METTL22, FCAR, RUBCNL, GPN2, EFCAB11, GPN1, ERCC6L2, NAA30, RABL3, CRCP, GPBP1, NOP53, PPM1K, GMEB1, BRMS1L, GOLGA2, GRM6, INIP, TMEM154, SPPL2A, SPIB, IFT22, METTL2B, KIF3A, TIRAP,
PALM2AKAP2, CNNM1, ARFGEF3, ABCG4

microRNA: hsa-miR-6764-5p
